Pathway: D-alanine biosynthesis
Organism: Neisseria meningitidis serogroup B (strain ATCC BAA-335 / MC58)

Class: Amino-acid biosynthesis

Sub-pathway: D-alanine from L-alanine
Step 1 of 1: Alanine racemase, gene alr (NMB1651), UniProt Q9JYC4, EC 5.1.1.1
  L-alanine = D-alanine [RHEA:20249]
  Cofactors: pyridoxal 5'-phosphate
  Function: Catalyzes the interconversion of L-alanine and D-alanine. May also act on other amino acids.
  Evidence for the pathway: by sequence model
